Possible Homo sapiens genes, matched automatically to the figure's text: DLL1, DLL3, DLL4, JAG1, JAG2, HEY

Caption: Schematic of Notch signaling pathway activation. The Notch receptor precursor undergoes O-glycosylation and O-fucosylation in the endoplasmic reticulum. Within the Golgi apparatus, furin-like convertase cleaves the glycosylated precursor at the S1 site, forming a heterodimer that translocates to the cell surface. Upon binding to Notch ligands (DLL and JAG families), the receptor undergoes ADAM-mediated cleavage at the S2 site, releasing NECD. The ligand–receptor complex is endocytosed into the signal-sending cell and degraded via ubiquitination, though ligands may recycle to the membrane. The residual receptor (NEXT) is cleaved at the S3 site by γ-secretase, releasing NICD into the signal-receiving cell. NICD translocates to the nucleus, binds to CSL, and recruits MAML and RBPJ to form a transcriptional activation complex. This displaces corepressors, derepressing downstream target genes (e.g. HES and HEY)
Paper: Posttranslational modifications in regulating Notch signaling pathway and tumor angiogenesis: from molecular mechanisms to therapeutic applications. Jiaan Wang, et al. J Mol Cell Biol. 2025 Nov;17(11). PMC13228142, F1
Pathway figure: Notch signaling pathway activation
